[histone H3]-lysine36 N-trimethyltransferase
KEGG ortholog K23700
Symbol: SET2
EC: 2.1.1.359

[Reactions catalysed]
Protein lysine + S-Adenosyl-L-methionine <=> Protein N6-methyl-L-lysine + S-Adenosyl-L-homocysteine (R03875)
S-Adenosyl-L-methionine + Protein N6-methyl-L-lysine <=> S-Adenosyl-L-homocysteine + Protein N6,N6-dimethyl-L-lysine (R04866)
S-Adenosyl-L-methionine + Protein N6,N6-dimethyl-L-lysine <=> S-Adenosyl-L-homocysteine + Protein N6,N6,N6-trimethyl-L-lysine (R04867)

[Pathways]
Lysine degradation (map00310)
Metabolic pathways (map01100)

[Functional classification]
KEGG Orthology (KO) > Brite Hierarchies > Protein families: genetic information processing > Chromosome and associated proteins
Enzymes > 2. Transferases > 2.1  Transferring one-carbon groups > 2.1.1  Methyltransferases > 2.1.1.359  [histone H3]-lysine36 N-trimethyltransferase
Chromosome and associated proteins > Eukaryotic type > Histone modification proteins > HMTs (histone methyltransferases) > HKMTs (histone lysine methyltransferases)

[Genes in model organisms]
Saccharomyces cerevisiae (budding yeast): SET2
Schizosaccharomyces pombe (fission yeast): set2

[Cross-references]
COG: COG2940
GO: 0046975

[References]
Morris SA et al. Histone H3 K36 methylation is associated with transcription elongation in Schizosaccharomyces pombe. Eukaryot Cell 4:1446-54 (2005) doi:10.1128/EC.4.8.1446-1454.2005
Kizer KO et al. A novel domain in Set2 mediates RNA polymerase II interaction and couples histone H3 K36 methylation with transcript elongation. Mol Cell Biol 25:3305-16 (2005) doi:10.1128/MCB.25.8.3305-3316.2005
